Caption: KEGG pathway network of alkali tolerance regulation—overview of alkali regulation network in HY460-6R and Noir Maroc under alkali stress (In the abundance variation section, from left to right, there are R’s leaves or roots and NM’s leaves or roots)26
Paper: Physiological responses and proteomic analysis of different barley varieties under alkaline stress. Zhe Li, et al. Sci Rep. 2026;16(NA). PMC13194934, F9
Pathway figure: Physiological responses and proteomic analysis of different barley varieties under alkaline stress
